MNXR178510: RXN0-6533.c

Reaction: GLNG-CPLX + PROTEIN-NRIIP = GLNL-CPLX + PROTEIN-NRIP
Not balanced or not checked.
Compounds:
- GLNG-CPLX (MNXM525921; seedM:cpd29287)
- PROTEIN-NRIIP (MNXM680870; seedM:cpd29529)
- GLNL-CPLX (MNXM525922; seedM:cpd29288)
- PROTEIN-NRIP (MNXM680871; seedM:cpd29530)

The same reaction in each source database:
- ModelSEED rxn28775 (RXN0-6533.c): GLNG-CPLX + PROTEIN-NRIIP = GLNL-CPLX + PROTEIN-NRIP
